Alpha-1-antitrypsin deficiency
KEGG disease H01103
Category: Inherited metabolic disorder

Alpha-1-antitrypsin (A1AT) deficiency is a genetic disorder characterized by low plasma levels of A1AT. The condition is associated with emphysematous lung disease and also with liver disease. A1AT is the archetype of the serine protease inhibitor. Mutations in the A1AT gene lead to misfolding of the protein and accumulation within the endoplasmic reticulum of hepatocytes. The accumulation of mutant A1AT protein has a directly toxic effect on the liver, resulting in hepatitis and cirrhosis. And the decrease in circulating A1AT results in protease-antiprotease imbalance at the lung surface and emphysema ensues.

[Genes]
- SERPINA1 (serpin family A member 1)

[Pathways]
- Complement and coagulation cascades (hsa04610)

[Networks]
- Coagulation cascade (nt06514)

[Classification]
- Human diseases in ICD-11 classification > 05 Endocrine, nutritional or metabolic diseases > Metabolic disorders > Inborn errors of metabolism > 5C5A  Alpha-1-antitrypsin deficiency
- Pathway-based classification of diseases > Immune system > nt06514  Coagulation cascade

[Cross-references]
- ICD-11: 5C5A
- MeSH: D019896
- OMIM: 613490

[References]
- Greene CM et al. Alpha-1 antitrypsin deficiency: a conformational disease associated with lung and liver manifestations. J Inherit Metab Dis 31:21-34 (2008) doi:10.1007/s10545-007-0748-y
- Mulgrew AT et al. Alpha-1-antitrypsin deficiency: current concepts. Lung 185:191-201 (2007) doi:10.1007/s00408-007-9009-y
- Teckman JH. Lack of effect of oral 4-phenylbutyrate on serum alpha-1-antitrypsin in patients with alpha-1-antitrypsin deficiency: a preliminary study. J Pediatr Gastroenterol Nutr 39:34-7 (2004) doi:10.1097/00005176-200407000-00007
- Lockett AD et al. Effect of cigarette smoke exposure and structural modifications on the alpha-1 Antitrypsin interaction with caspases. Mol Med 18:445-54 (2012) doi:10.2119/molmed.2011.00207
